Pathway figure: Autophagy core regulatory pathway
Paper: The role of autophagy in ocular health: mechanisms, pathologies, and therapeutic strategies. Mingyu Huang, et al. Biol Direct. 2026;21(NA). PMC13285444, F2
Candidate Homo sapiens genes, from OCR of the figure and alias matching: ATG14, ATG101, ATG5, ATG13, ATG12, MTOR, ATG10, ATG3, ATG7

Caption: Autophagy core regulatory pathway. The diagram outlines macroautophagy, a sequential pathway comprising initiation, phagophore nucleation, vesicle expansion, lysosomal fusion, and cargo breakdown. Key regulatory modules include the ULK1 initiation complex, PI3KⅢnucleation complex, ATG12 conjugation system and LC3 conjugation systems. Atg, autophagy-related gene; ULK1, unc-51-like autophagy activating kinase 1; FIP200, FAK family-interacting protein of 200 kDa; PI3KⅢ, class III phosphoinositide 3-kinase; VPS34, vacuolar protein sorting 34; VPS15, vacuolar protein sorting 15; LC3, microtubule-associated protein 1 A/1B-light chain 3; mTOR, mechanistic target of rapamycin; AMPK, AMP-activated protein kinase; Beclin1, Beclin1; WIPls, WD-repeat domain phosphoinositide-interacting proteins; DFCP1, double FYVE-containing protein 1; ER, endoplasmic reticulum
